Curated chemical-gene interactions, Comparative Toxicogenomics Database
Organism: Gallus gallus

The compound results in increased expression of mRNA:
- AANAT, AATK, ACCSL, ACE2, ACSL3, ADAMTS20, ADAMTS5, ADCY7, ADGRB2, ADGRF5, ADGRG2, ADRA1B, ADRA2C, AGXT2, AHR2, ALB, ALDH1A1, ALDH1A2, ALDH1A3, ALDOB, AMPD3, AMY1A, ANO3, ANXA11, ANXA8L1, APC2, AQP1, AREG, ARHGAP40, ARRDC4, ARTN, ASTL, ATP12A, ATP13A4, AVBD10, BAIAP2L1, BARX1, BCAS1, BCL2L10, BEGAIN, BEST4, BF2, BFSP2, BLVRA, BMPER, BMX, BPIFCB, C1S, C3, C7, C8A, CACNG3, CADM2, CALB1, CBLN1, CBLN2, CCDC3, CCKBR, CCL20, CCR6, CDHR1, CDKN2B, CDX1, CDX2, CEBPB, CEBPD, CEMIP, CENPE, CENPO, CER1, CFC1, CHIA, CHRNA8, CIDEA, CITED4, CLCA1, CLCN5, CLDN1, CLDN2, CLDN3, CLDN9, CLYBL, CMIP, CNTN2, CNTN3, COL28A1, COLGALT1, CORO2A, CPB2, CPN2, CPNE4, CREB3L4, CRHBP, CSF3, CTSC, CTSG, CTXN2, CXCL14, CYP17A1, CYP1B1, CYP2C23B, DAB2, DIO2, DIRAS2, DKK4, DMRTA2, DRAXIN, DRC3, DUSP19, EDN2, ELF5, ELMO1, ELOVL2, EMB, ENDOUL, ENPP3, ENTPD1, EOMES, EPHA7, ERAP1, ERBB2, ERN1, EXFABP, F12, F2RL1, F9, FAM107A, FAM117A, FAM13A, FAM149A, FAM69A, FAM81A, FEZF1, FEZF2, FGA, FGF12, FIBIN, FJX1, FKBP5, FNDC7, FOLR1, FOS, FREM1, FST, FUT9, FYB1, FZD4, GDPD2, GHR, GJB2 (PMID 34464682)
- GLRX, GNG4, GOLGA4, GPR139, GPR21, GPR83, HERC3, HHIPL1, HMP19, HNF1B, HNF4G, HRH3, HSCB, IGFN1, IL12B, IL13RA1, IL1B, IL6, IL8L2, IRF6, ITGB4, JPH1, K123, KBP, KCNA3, KCNJ15, KCNJ16, KCNK7, KCNQ1, KCNS1, KCNV1, KEL, KIAA0319L, KIAA1958, KLF15, KLF4, KLF5, KLF9, KLHDC8B, KLHL3, KLHL32, KRT13, KSR2, LAMB3, LAPTM4B, LCAT, LCN15, LDLRAP1, LEUTX, LGALS3, LHFPL5, LHX2, LHX9, LIFR, LONRF3, LPL, LRG1, LRIG1, LRIT1, LRRC7, LRRTM3, LURAP1L, LUZP2, MALRD1, MAP2, MAP3K5, MAPK10, MARCHF8, MAT2L, MATN4, MBL2, MCOLN2, MCOLN3, MGST1, MLPH, MOGAT1, MOGAT2, MPL, MSANTD1, MYO3B, MYOT, NADK2, NANOG, NANOS1, NDST3, NEFM, NEU2, NEUROD2, NFKBIA, NGEF, NMU, NOXO1, NPC2, NR0B1, NR2E3, NT5DC4, NUAK2, NXPH1, NXPH2, OLFM4, OTC, OTX2, OVOA, PADI3, PAH, PALB2, PAPSS2, PARP8, PAX3, PCDH9, PCK1, PCYT2, PDE6H, PDIA2, PDK4, PENK, PERPB, PGA3, PHACTR3, PHEX, PHF19, PHKA2, PID1, PIGG, PIK3AP1, PLA2G10L, PLA2G2A, PLAU, PLCXD1, PLEKHH1, PLN, PLPP1, PLSCR1, PLXNB2, POMC, POU5F3, PPFIA2, PPP1R9A, PRKCH, PRXL2A, PTHLH, PTPN4, PTRHD1, RANBP3L, RAP1GAP2, RAP1GDS1L, RARA, RARB, RASD2, RASGEF1A (PMID 34464682)
- RASGRF1, RASL10A, RAX, RFESD, RFLNB, RFX6, RGCC, RGS11, RGS2, RHOBTB3, RIMS3, RIPK4, RLN3, ROS1, RRS1, RSPO1, RUBCNL, RUNX1, RUSC2, RXRA, SAT1, SBSPON, SCIN, SCNN1B, SERINC2, SERPINB10A, SERPINB2, SGK1, SH2D6, SIX3, SIX6, SLC10A2, SLC12A1, SLC12A3, SLC14A2, SLC15A1, SLC16A5, SLC1A3, SLC22A23, SLC26A3, SLC27A6, SLC28A3, SLC2A11L5, SLC2A14, SLC2A5, SLC32A1, SLC34A2, SLC35F3, SLC39A12, SLC4A4, SLC51B, SLC5A11, SLC5A12, SLC6A11, SLC6A2, SLC6A6, SLC7A9, SLC9A7, SLITRK1, SLURP1, SMAD9, SMARCD3, SMOC1, SNX20, SOAT1, SOST, SOX1, SOX17, SOX21, SP5, SPDEF, SPIA3, SST1, SSTR5, ST6GAL1, ST8SIA2, STARD13, STARD3, STAT5A, STK17A, STK32A, STX3, SULT, SYNDIG1L, SYT7, TBC1D9, TDRD5, TEKT2, TGFBR2, TGM2, TGM4, TIMM44, TINAG, TIPARP, TLE4, TLR15, TMEM132B, TMEM27, TMEM45A, TMEM45L, TMPRSS9, TNFRSF6B, TOM1L1, TOX, TRABD2B, TRIB1, TRIM50, TRPM1, TRPV6, TSPAN13, TSPAN8, TULP1, UGT8, UNC5D, UNC79, UPK1B, VIPR1, VLDLR, VNN2, VRTN, VSTM2A, VWA2, WNT5B, WNT8A, WSCD1, ZFAND4, ZIC2, ZNF385B, ZNF804B, ZPLD1 (PMID 34464682)
- ALDH8A1, APOV1, ATP1B1, COL6A1, EDNRB, ERP29, F2, GPX3, HSP90B1, IL10RB, IL1R1, MYH11, NDUFS1, NR2C1, PPT1, PTGDS, RAN, SCARI94, SOCS1, SQLE, SUCLG2, TARP, TCRD, TSPAN3, UBE3C (PMID 21356098)
- COL10A1, MMP13, RUNX2, SOX9 (PMID 25286332)
- CYP2C18, CYP3A7 (PMID 15629111)
- FGF2, KDR (PMID 26468166)
- CDH2 (PMID 28453788)

The compound results in decreased expression of mRNA:
- ABCB1LA, ABCC9, ACSM3, ACTA1, ACTC1, ACTG2, ACTN2, ACVRL1, ADAM33, ADAMTS15, ADCYAP1, ADD2, ADPRHL1, AGMAT, AGT, AGXT, AHNAK2, AK5, ALX4, AMPD1, ANGPT1, ANGPTL1, ANGPTL2, ANKFN1L, ANKRD33B, ANKRD34C, ANO1, APOB, APOD, AQP3, ARHGEF33, ARL11, ARSI, ASB2, ATP5F1AW, ATP6V1G3, B3GAT1, BG1, BLK, BNC1, C11ORF87, C1QL3, C3ORF67, C6, C8B, CA12, CA8, CACNA1C, CAMK2A, CAP2, CAPN3, CASQ2, CCDC160, CD300LG, CD88, CD9, CDH2, CECR1, CGTL, CHRM4, CKMT2, CLCN4, CNN1, COL1A1, COL3A1, COL5A1, COL8A1, COL9A3, COLEC10, CPZ, CRABP1, CRIP2, CSGALNACT1, CSRP3, CTNNA3, CTNNB1, CUBN, CUZD1, CXCL12, CYGB, CYP26A1, CYP26B1, CYTL1, DAO, DAW1, DCN, DDC, DES, DLL4, DNAAF11, DNAJC6, DNASE1L3, DRD1, DUSP15, DUSP26, EBF2, EBF3, EDARADD, EEF1A2, EMILIN3, EMX2, EOGT, EPHA5, EPHX1L, EPM2A, ESM1, ETNPPL, EXOC3L4, EXOC6, EYA1, FADS1, FADS2, FAM198B, FAM228, FBP2, FGL2, FKBP1B, FOXF2, FOXO6, FXYD6, GAMT, GATD3AL2, GATM, GCNT4, GFRA1, GFRA2, GJA5, GLRA4, GLT8D2, GPR183, GRAPL, GRIA4, GSTA3, GSTT1, GTF2H3, GUCY1A2, GYPC, GYS2, HAAO, HES6, HEY1, HEY2, HGD, HGF, HIC1, HINTLA1, HNRNPKL, HOXA9, HOXB2, HOXB8 (PMID 34464682)
- HOXB9, HOXC10, HOXC8, HOXC9, HOXD4, HOXD8, HPGDS, HS3ST4, HSD17B2, HSD3B7, HSPB1, HSPB2, HSPB7L, IFI6, IKBKE, IL20RA, IRF7, IRX4, ISL2, ITIH2, IYD, KAZALD1, KCNIP1, KCNJ2, KCNJ8, KCNK17, KCNMB1, KCTD12, KCTD12B, KERA, KIAA1257, KNG1, KRT14, L3HYPDH, LDB3, LEPR, LINGO3, LMOD2, LOXL2, LRRC38, LUM, LYVE1, MB, MCF2L, MEOX2, MGAM, MIR7-3, MNS1, MSX2, MT3, MTTP, MUC13, MYBPC3, MYH15, MYH1D, MYH1F, MYL1, MYL2, MYL3, MYOD1, MYT1, NGFR, NINJ2, NKAIN4, NKX2-3, NKX2-6, NKX6-1, NME7, NQO1, NT5C3A, NUDT5, OBSCN, OSR1, OTOGL, P3H2, PADI2, PAG1, PCDH12, PDLIM3, PDPN, PDZRN4, PFKM, PHACTR1, PIPOX, PKIG, PLA2G10, PLAT, PLEKHH2, POPDC1, PPP1R17, PRDM12, PRDM13, PREX2, PRRX1, PTGDS, PTX3, RAB3C, RAB7B, RASSF2, RBFOX1, RBP, RBP4, REEP6, RFTN1, RGS10, RGS6, RRAD, RYR2, SASH3, SCARB1, SCEL, SCN2A, SFRP5, SH3GL3, SHH, SIX2, SLC26A6, SLC2A11L1, SLC2A12, SLC34A1, SLC5A5, SLC6A12, SLC6A14, SLCO1B3, SMAD7B, SMOC2, SMPX, SMYD1, SNAI1, SNORC, SOD3, SOX10, SOX8, SPIN1L, SPO11, SPON2, ST6GALNAC1, STAC, STAR, STAT4, SUSD5, SYNM, SYNPO, SYNPO2L, TBX18, TCF15, TCTE3, TECPR1, TECRL, TFAP2B (PMID 34464682)
- TFAP2E, THSD1, TLCD2, TLX1, TMEM130, TMEM132E, TMEM174, TMTC1, TNNC2, TNNI1, TOR2A, TPBGL, TRIM55, TRIM63, TSHZ2, TWIST1, TWIST2, UBAP2L2, UNC13A, UNC45B, VCAM1, VEGFD, VIT, VSIG10L, VWF, WNT3A, XG, ZFP92, ZMAT4, ZNF407, ZNF750, ZP3 (PMID 34464682)
- BCL9, C1D, CDC2L1, CPT1A, GSTT1L, HSPB9, IDI1, IP6K2, JUN, PCK1, PNISR, PSME4, PSMG2, PTGS2, PTPN2, RASGRP3 (PMID 21356098)
- BMP4, CDH6, FGF10, FGF8, FGFR1, FGFR3, LAMC1, MSX1, RHOB, SNAI2, SOX2, SOX3 (PMID 28453788)
- COL1A2, COL2A1 (PMID 25286332)
- SMAD2, SMAD3 (PMID 32324263)
- CYP7A1 (PMID 15629111)

The compound results in decreased expression of protein:
- CTNNB1, DES, MSX1, MYH1E, MYOD1, SHH, WNT3A (PMID 34464682)
- RUNX2, SP7, TGFB1 (PMID 32324263)
- TNF (PMID 21356098)

The compound results in decreased phosphorylation of protein:
- MAPK1, MAPK3 (PMID 34464682)

The compound results in increased expression of protein:
- PAX7 (PMID 34464682)
- TFAP2A (PMID 28453788)

The compound results in increased cleavage of protein:
- CASP3 (PMID 28453788)

Interactions in context:
- [Mifepristone co-treated with the compound] results in decreased expression of CYP7A1 mRNA (PMID 15629111)
- AGN 193109 inhibits the reaction [the compound results in decreased expression of DES protein] (PMID 34464682)
- [Mifepristone co-treated with the compound] results in decreased expression of HNF4A mRNA (PMID 15629111)
- AGN 193109 inhibits the reaction [the compound results in decreased expression of MYH1E protein] (PMID 34464682)
- Dichlorodiphenyl Dichloroethylene inhibits the reaction [the compound binds to NR3C1 protein] (PMID 2053848)
- Folic Acid inhibits the reaction [the compound results in decreased expression of RUNX2 protein] (PMID 32324263)
- Folic Acid inhibits the reaction [the compound results in decreased expression of SP7 protein] (PMID 32324263)
- Folic Acid inhibits the reaction [the compound results in decreased expression of TGFB1 protein] (PMID 32324263)

Effects on cell and tissue processes:
- the compound results in increased angiogenesis, in Embryo, Nonmammalian, Yolk Sac (PMID 26468166)
- [the compound results in increased angiogenesis] which results in increased endochondral ossification, in Embryo, Nonmammalian, Arm Bones (PMID 26468166)
- the compound results in increased apoptotic process, in Thymus Gland, Cells, Cultured (PMID 9397347)
- the compound results in increased apoptotic process, in Embryonic Structures, Chondrocytes (PMID 25286332)
- the compound results in increased apoptotic process, in Embryonic Structures, Osteocytes (PMID 25286332)
- the compound results in decreased cell population proliferation, in Embryo, Nonmammalian (PMID 34464682)
- the compound results in increased cholesterol biosynthetic process, in Serum (PMID 21356098)
- tocotrienol, delta inhibits the reaction [the compound results in increased cholesterol biosynthetic process], in Serum (PMID 21356098)
- the compound results in decreased chondrocyte proliferation, in Embryonic Structures (PMID 25286332)
- the compound results in decreased chondrocyte proliferation, in Limb Buds, Mesoderm, Cells, Cultured (PMID 25286332)
- the compound affects embryo development, in Embryo, Nonmammalian, Thorax, Muscles (PMID 34464682)
- the compound results in decreased embryonic skeletal system development, in Embryo, Nonmammalian (PMID 28453788)
- the compound affects folic acid metabolic process, in Embryo, Nonmammalian, Thorax, Spine (PMID 32324263)
- [the compound affects folic acid metabolic process] which results in decreased abundance of Folic Acid, in Embryo, Nonmammalian, Thorax, Spine (PMID 32324263)
- the compound inhibits the reaction [OVAL protein results in increased leukocyte migration involved in inflammatory response], in Lung (PMID 18563360)
- the compound results in decreased neural crest cell development, in Embryo, Nonmammalian (PMID 28453788)
- [the compound co-treated with tocotrienol, delta] results in decreased nitric oxide biosynthetic process, in Serum (PMID 21356098)
- the compound results in decreased nitric oxide biosynthetic process, in Serum (PMID 21356098)
- the compound results in decreased ossification, in Embryo, Nonmammalian, Thorax, Spine (PMID 32324263)
- Folic Acid inhibits the reaction [the compound results in decreased ossification], in Embryo, Nonmammalian, Thorax, Spine (PMID 32324263)
- TGFB1 protein inhibits the reaction [the compound results in decreased ossification], in Embryo, Nonmammalian, Thorax, Spine (PMID 32324263)
- the compound inhibits the reaction [OVAL protein results in increased phospholipase A2 activity], in Lung (PMID 18563360)
- the compound results in increased positive regulation of apoptotic process, in Embryo, Nonmammalian (PMID 28453788)
- the compound results in increased positive regulation of osteoblast differentiation, in Embryo, Nonmammalian (PMID 26468166)
- the compound affects skeletal muscle fiber development, in Embryo, Nonmammalian (PMID 34464682)
- the compound results in decreased somite development, in Embryo, Nonmammalian, Gastrula (PMID 34464682)
- the compound results in increased triglyceride biosynthetic process, in Serum (PMID 21356098)
- tocotrienol, delta inhibits the reaction [the compound results in increased triglyceride biosynthetic process], in Serum (PMID 21356098)

Compound: Dexamethasone (MeSH D003907)
